Organism: Glaesserella parasuis serovar 5 (strain SH0165) (Haemophilus parasuis)

Sub-pathway: ADP-L-glycero-beta-D-manno-heptose from D-glycero-beta-D-manno-heptose 7-phosphate
Step 4 of 4: ADP-L-glycero-D-manno-heptose-6-epimerase, gene hldD (HAPS_1575), UniProt B8F727, EC 5.1.3.20
  ADP-D-glycero-beta-D-manno-heptose = ADP-L-glycero-beta-D-manno-heptose [RHEA:17577]
  Cofactors: NADP(+)
  Evidence for the pathway: by sequence model

Pathway: ADP-L-glycero-beta-D-manno-heptose biosynthesis (nucleotide-sugar biosynthesis) in Glaesserella parasuis serovar 5 (strain SH0165) (Haemophilus parasuis).
